2-amino-3-{[cyano(1H-indol-3-yl)methyl]sulfanyl}propanoic acid (cpd23506) in ModelSEED biochemistry

formula C13H13N3O2S, charge 0, mass 275.0; SMILES N#CC(SC[C@H]([NH3+])C(=O)[O-])c1c[nH]c2ccccc12; InChIKey XNBDZHNCVGUXMR-NUHJPDEHSA-N

Synonyms: (2R)-2-azaniumyl-3-{[cyano(1H-indol-3-yl)methyl]sulfanyl}propanoate; 2-(L-cystein-S-yl)-2-(1H-indol-3-yl)-acetonitrile; 2-(cystein-S-yl)-2-(1H-indol-3-yl)-acetonitrile; Cys(IAN); IAN-cysteine conjugate; indole-3-acetonitrile-cysteine conjugate

MetaCyc CPD-12636; ChEBI 79191

Formed in:
- H2O + 2-amino-4-[(1-carboxy-2-{[cyano(1H-indol-3-yl)methyl]sulfanyl}ethyl)carbamoyl]butanoic acid => L-Glutamate + 2-amino-3-{[cyano(1H-indol-3-yl)methyl]sulfanyl}propanoic acid (rxn22035)
- H2O + 2-amino-4-[(1-carboxy-2-{[cyano(1H-indol-3-yl)methyl]sulfanyl}ethyl)carbamoyl]butanoic acid <=> Glycine + 2-amino-3-{[cyano(1H-indol-3-yl)methyl]sulfanyl}propanoic acid (rxn43604)
Consumed in:
- NADPH + 2-amino-3-{[cyano(1H-indol-3-yl)methyl]sulfanyl}propanoic acid => NADP + 4 H+ + HCN + 2-(indole-3-yl)-4,5-dihydro-1,3-thiazole-4-carboxylic acid (rxn22036)
- O2 + Reduced flavin + 2-amino-3-{[cyano(1H-indol-3-yl)methyl]sulfanyl}propanoic acid <=> 2 H2O + 2 H+ + HCN + Flavin + 2-(indole-3-yl)-4,5-dihydro-1,3-thiazole-4-carboxylic acid (rxn41616)
- 2 O2 + 2 Reduced flavin + 2-amino-3-{[cyano(1H-indol-3-yl)methyl]sulfanyl}propanoic acid <=> 4 H2O + CO2 + 2 H+ + HCN + 2 Flavin + 3-thiazol-2'-yl-indole (rxn44738, EC 1.14.19.52)
- O2 + 2-amino-3-{[cyano(1H-indol-3-yl)methyl]sulfanyl}propanoic acid + reduced [NADPH--hemoprotein reductase] <=> 2 H2O + 2 H+ + HCN + (R)-dihydrocamalexate + oxidized [NADPH--hemoprotein reductase] (rxn48619)
- 2 O2 + 2-amino-3-{[cyano(1H-indol-3-yl)methyl]sulfanyl}propanoic acid + 2 reduced [NADPH--hemoprotein reductase] <=> 4 H2O + CO2 + 2 H+ + HCN + 3-thiazol-2'-yl-indole + 2 oxidized [NADPH--hemoprotein reductase] (rxn53358)